# Lopinavir (JAN/USP/INN)
KEGG drug D01425

Properties:
  Formula: C37H48N4O5
  Exact mass: 628.3625
  Mol weight: 628.80

Efficacy:
  Antiviral, HIV protease inhibitor

Targets:
  HIV protease

Pathways of the targets:
  Viral genome structure (ko03230)
  Viral life cycle - HIV-1 (ko03250)

Metabolism:
  Enzyme: CYP3A

Interactions:
  CYP inhibition: CYP3A

Class:
  Antiviral
  DG03107  Anti-HIV agent
  DG01647  HIV protease inhibitor
  Metabolizing enzyme substrate
  DG01633  CYP3A/CYP3A4 substrate
  Metabolizing enzyme inhibitor
  DG02852  CYP3A/CYP3A4 inhibitor

Classification:
  Drug groups > Antiviral > DG03107  Anti-HIV agent > DG01647  HIV protease inhibitor
  Drug groups > Metabolizing enzyme substrate > DG01633  CYP3A/CYP3A4 substrate
  Drug groups > Metabolizing enzyme inhibitor > DG02852  CYP3A/CYP3A4 inhibitor
  Antimicrobials > Antivirals > Polyprotein cleavage inhibitor > HIV protease inhibitor
  Antimicrobials abbreviations > Antivirals > Polyprotein cleavage inhibitor > HIV protease inhibitor
  Drug metabolizing enzymes and transporters [br08309.html] > Drug metabolizing enzymes

Comment:
  Component of Kaletra (TN)
  Same as: C12871
  Product (mixture): D02498<JP/US>

Cross-references:
  CAS: 192725-17-0
  PubChem: 7848488
  ChEBI: 31781
  PDB-CCD: AB1[PDBj]
  LigandBox: D01425
  J-GLOBAL: J1.543.461I
